2-methylcitrate dehydratase (prpD, UniProt P77243)

Organism: Escherichia coli K-12
EC: 4.2.1.79

Function
Involved in 2-methylcitrate dehydratase activity. Catalyzes the dehydration of 2-methylcitrate to 2- methyl-cis-aconitate. Also seems to be responsible for the residual aconitase activity of the acnAB-null strain.

Reactions catalysed
2-Methylcitric acid => Water + cis-2-Methylaconitate